MNXR204399: reaction in the MetaNetX namespace

Reaction: Hyocholic acid; gamma-Muricholate + NADP(+) + H2O = H(+) + chenodeoxycholate + O2 + NADPH
Mass and charge balanced.

The same reaction in each source database:
- VMH CDCA6AH: O2 + h + Nicotinamide adenine dinucleotide phosphate - reduced + chenodeoxycholate => Water + Nicotinamide adenine dinucleotide phosphate + Hyocholic acid; gamma-Muricholate
